butanol and isobutanol biosynthesis (engineered)

Source: MetaCyc pathway diagram

Identifier: PWY-7396

Processes:
1. O2 + gly + H2O => ammonium + hydrogen peroxide + glyoxylate
   catalysed by: ThiO
2. glyoxylate + butanoyl-CoA + H2O => 3-ethylmalate + coenzyme A + H+
   catalysed by: YIR031C; YNL117W
3. NAD+ + 3-ethylmalate => 2-oxovalerate + CO2 + NADH
   catalysed by: YCL018W
4. 2-oxovalerate => 3-methyl-2-oxobutanoate
5. 3-methyl-2-oxobutanoate + H+ => CO2 + isobutanal
   catalysed by: pyruvate decarboxylase 2; pyruvate decarboxylase 3; KdcA (needs or is activated by Mg2+) (inhibited by phosphoramidon); pyruvate decarboxylase 1
6. H+ + NADH + isobutanal => NAD+ + isobutanol
   catalysed by: alcohol dehydrogenase IV; S-hydroxymethyl-glutathione dehydrogenase/S-nitrosoglutathione dehydrogenase; alcohol dehydrogenase I; alcohol dehydrogenase III; alcohol dehydrogenase II; alcohol dehydrogenase V
7. 2-oxovalerate + H+ => butan-1-al + CO2
   catalysed by: pyruvate decarboxylase 1; pyruvate decarboxylase 2; pyruvate decarboxylase 3
8. H+ + butan-1-al + NADH <=> NAD+ + butan-1-ol
   catalysed by: AdhE; P0035; BdhA (needs or is activated by Zn2+) (inhibited by 4,7-phenanthroline, acetyl-CoA, butan-1-ol, o-phenanthroline, butanoyl-CoA, (S)-NADHX, coenzyme A, ATP); BdhB; YLL056C (inhibited by Ni2+, Zn2+, Cu2+)
